Curated chemical-gene interactions, Comparative Toxicogenomics Database
Organism: Rattus norvegicus

Effects on cell and tissue processes:
- the compound results in decreased histamine secretion, in Mast Cells, Cell Line, Tumor (PMID 12220673)

Compound: LFM A13 (MeSH C118451)
